Cep70 mouse PMID:33980814
Organism: Mus musculus
Type: Gene Ontology causal activity model

Activities:
1. activity of Cep70 [PMID 33980814]
   is causally upstream of or within acrosome assembly [PMID 33980814]

2. activity of Cep70 [PMID 33980814]
   is causally upstream of or within sperm flagellum assembly [PMID 33980814]

3. activity of Cep70 [PMID 33980814]
   is causally upstream of or within spermatid development [PMID 33980814]

4. activity of Cep70 [PMID 33980814]
   is causally upstream of or within single fertilization [PMID 33980814]

5. activity of Cep70 [PMID 33980814]
   is causally upstream of or within step 6 (apoptotic process) [PMID 33980814]

6. apoptotic process
   occurs in: sperm [PMID 33980814]

7. activity of Cep70 [PMID 33980814]
   is causally upstream of or within microtubule cytoskeleton organization [PMID 33980814]

Gene products: Cep70